MalR regulon
Colwellia psychrerythraea 34H, RegPrecise 3

Biological process: Maltose utilization; Maltodextrin utilization
Effector: Maltose
Regulator family: LacI
Regulator locus tag: CPS_0974
Regulog: MalR - Alteromonadales
Regulator type: Transcription factor
Regulation mode: repressor
Size: 10 genes in 7 operons
Method: comparative genomics reconstruction; positions are relative to the first gene's start codon

Regulated operons:
Operon amyA3
  Site: TTATGAATACGTATGTAGGG at -129 (score 5.5)
  amyA3 (CPS_3370): Alpha-amylase precursor (EC 3.2.1.1)
Operon malT
  Site: TAGTGAATACGTATGTAACA at -219 (score 5.7)
  malT (CPS_0975): Predicted maltose transporter MalT
Operon aglA-glk
  Sites: CTTTGCATACGTATGTATAA at -162 (score 5.7); AATTGCATACGTATGTAATA at -131 (score 6.1); CCTTGCATACGTATTCAAGA at -91 (score 6)
  aglA (CPS_0983): Alpha-glucosidase (EC 3.2.1.20)
  glk (CPS_0982): Glucokinase (EC 2.7.1.2)
Operon omp(Mal)2-pulA
  Site: TTTTGAATACGTATGCAAAA at -129 (score 6.3)
  omp(Mal)2 (CPS_1693): Predicted maltose-specific outer membrane transporter, TonB-dependent
  pulA (CPS_1694): Alpha-1,6-glucosidases, pullulanase-type
Operon pulA
  Site: GCTTGAATACGTATGTAAGA at -94 (score 5.7)
  pulA (CPS_0996): Alpha-1,6-glucosidases, pullulanase-type
Operon malZ
  Sites: TCTTGAATACGTATGCAAGG at -220 (score 6); TATTACATACGTATGCAATT at -180 (score 6.1); TTATACATACGTATGCAAAG at -149 (score 5.7)
  malZ (CPS_0984): Maltodextrin glucosidase (EC 3.2.1.20)
Operon omp(Mal)-trpH
  Sites: CGTTGCATACGTATTCAATG at -207 (score 5.9); CTCTGAATACGTATGCAACG at -166 (score 5.8)
  omp(Mal) (CPS_0993): Predicted maltose-specific outer membrane transporter, TonB-dependent
  trpH (CPS_0992): Tryptophan halogenase
